An enzyme

[Reaction]
AMP + thymidine = adenosine + dTMP

[Reactions in KEGG]
AMP + Thymidine <=> Adenosine + dTMP (R01571)

[Substrates]
AMP; thymidine

[Products]
adenosine; dTMP

The enzyme described above: AMP---thymidine kinase
EC 2.7.1.114
Class: Transferases > Transferring phosphorus-containing groups > Phosphotransferases with an alcohol group as acceptor
Systematic name: AMP:thymidine 5'-phosphotransferase
Also called: adenylate-nucleoside phosphotransferase

[Comment]
The deoxypyrimidine kinase complex induced by Herpes simplex virus catalyses this reaction as well as those of EC 2.7.1.21 (thymidine kinase), EC 2.7.1.118 (ADP---thymidine kinase) and EC 2.7.4.9 (dTMP kinase).

[History]
EC 2.7.1.114 created 1984

[References]
Falke D et al. Adenosine diphosphate: thymidine 5'-phosphotransferase, a new enzyme activity, associated with the Herpes simplex virus-induced deoxypyrimidine kinase. Biochim Biophys Acta 708:99-103 (1982) PMID:6293576
Falke D et al. Adenylic acid: deoxythymidine 5'-phosphotransferase: evidence for the existence of a novel herpes simplex virus-induced enzyme. J Gen Virol 53:247-55 (1981) PMID:6267178
